MNXR117306: GDP-glucose glycosyl-3-phosphoglycerater synthase

Reaction: (2R)-2-O-(alpha-D-glucopyranosyl)-3-phospho-glycerate + GDP + H(+) = (2R)-3-phosphoglycerate + GDP-alpha-D-glucose
Mass and charge balanced.
Compounds:
- (2R)-2-O-(alpha-D-glucopyranosyl)-3-phospho-glycerate (MNXM1033; chebi:62600), C9H14O12P, charge -3, SMILES O=C([O-])[C@@H](COP(=O)([O-])[O-])O[C@H]1O[C@H](CO)[C@@H](O)[C@H](O)[C@H]1O
- GDP (MNXM1103285; chebi:58189), C10H12N5O11P2, charge -3, SMILES NC1=NC2=C(N=CN2[C@@H]2O[C@H](COP(=O)([O-])OP(=O)([O-])[O-])[C@@H](O)[C@H]2O)C(=O)N1
- H(+) (MNXM1; mnx:PROTON), H, charge 1, SMILES [H+]
- (2R)-3-phosphoglycerate (MNXM727604; chebi:58272), C3H4O7P, charge -3, SMILES O=C([O-])[C@H](O)COP(=O)([O-])[O-]
- GDP-alpha-D-glucose (MNXM731345; chebi:62230), C16H23N5O16P2, charge -2, SMILES NC1=NC2=C(N=CN2[C@@H]2O[C@H](COP(=O)([O-])OP(=O)([O-])O[C@H]3O[C@H](CO)[C@@H](O)[C@H](O)[C@H]3O)[C@@H](O)[C@H]2O)C(=O)N1
EC numbers: 2.4.1.-; 2.4.1.266 (glucosyl-3-phosphoglycerate synthase)

The same reaction in each source database:
- MetaCyc RXN-12038 (GDP-glucose glycosyl-3-phosphoglycerater synthase): GDP-alpha-D-glucose + 3-phospho-D-glycerate => 2-O-(alpha-D-glucopyranosyl)-3-phospho-D-glycerate + GDP + H+
- Rhea 31315: GDP-D-glucose + (2R)-3-phosphoglycerate = (2R)-2-O-(alpha-D-glucopyranosyl)-3-phospho-glycerate + GDP + H(+)
- ModelSEED rxn22339 (RXN-12038.c; GDP-glucose glycosyl-3-phosphoglycerater synthase): 3-Phosphoglycerate + GDP-glucose = GDP + 2-O-(alpha-D-Glucopyranosyl)-3-phospho-D-glycerate
